Nucleoside triphosphatase (Zgc:92420, ntpcr, UniProt Q6DBV6)

Organism: not recorded

Reactions catalysed
Thiamine pyrophosphate + Water => Thiamine monophosphate + Phosphate